# Nusinersen (USAN/INN)
KEGG drug D10881
Also called: Spinraza (TN)

Properties
Formula: C234H340N61O128P17
Exact mass: 6578.7511
Mol weight: 6582.09
Type: Nucleotide Antisense oligonucleotide
Sequence: RNA [2'-O-(2-methoxyethyl) ](5'-3') (P-thio) (mU-mC-A-mC-mU-mU-mU-mC-A-mU-A-A-mU-G-mC-mU-G-G)

Efficacy
Translation inhibitor

Targets
SMN2 (pre-mRNA intron7)

Classification
Anatomical Therapeutic Chemical (ATC) classification > M MUSCULO-SKELETAL SYSTEM > M09 OTHER DRUGS FOR DISORDERS OF THE MUSCULO-SKELETAL SYSTEM > M09A OTHER DRUGS FOR DISORDERS OF THE MUSCULO-SKELETAL SYSTEM > M09AX Other drugs for disorders of the musculo-skeletal system > M09AX07 Nusinersen
Target-based classification of drugs > Not elsewhere classified > Genetic information processing > Spliceosome > SMN2

Comment
Treatment of spinal muscular atrophy
ATC code: M09AX07
Chemical structure group: DG02002
Product (DG02002): D10791<JP/US>

Cross-references
CAS: 1258984-36-9
PubChem: 328082973
